gnptab (ZFIN:ZDB-GENE-030131-4714)
GO-CAM causal activity model. Organism: Danio rerio.

Annotated activities:
- gnptab has UDP-N-acetylglucosamine-lysosomal-enzyme N-acetylglucosaminephosphotransferase activity [mutant phenotype: PMID 23733939]
- gnptab acts causally upstream of or within embryonic cranial skeleton morphogenesis [mutant phenotype: PMID 19834066]
- gnptab acts causally upstream of or within cartilage development [mutant phenotype: PMID 26404503]
- gnptab acts causally upstream of or within bone development [mutant phenotype: PMID 26404503]
- gnptab acts causally upstream of or within embryonic viscerocranium morphogenesis [mutant phenotype: PMID 23733939]
- gnptab acts causally upstream of or within chondrocyte development [mutant phenotype: PMID 19834066]